RT activates the IFNs-JAK/STAT1 pathway in cancer cells
Targeting IFN/STAT1 Pathway as a Promising Strategy to Overcome Radioresistance. Shuya Liu, et al. Onco Targets Ther. 2020;13:6037-6050. PMC7321691, F1

The RT activates the IFNs-JAK/STAT1 pathway in cancer cells. After exposure to the IR, Type I and II IFN bind to their respective receptors to induce a number of signal transduction cascades, then the JAK kinase and the STAT1 being recruited to the receptor and phosphorylated in cytoplasm. The phosphorylated STAT1 triggers the heterodimers (ISGF3) or homodimers, and migrate to the nucleus. These complex bind to ISRE or interferon-gamma-activated sequence (GAS) gene promoter elements, respectively drives the downstream IFN-regulated genes expression and perform cellular functions, which are associated with radioresistance. Phosphorylated STAT1 also contributes to develop cisplatin resistance, as well as upregulate clustering in docetaxel-resistant cells. The miRNAs and SOCS proteins functions as the major regulators to control of the IFNs/STAT1 pathway.Abbreviations: EMT, epithelial-to-mesenchymal transition; GAS, interferon-gamma-activated sequence; IR, ionizing radiation; IRF9, interferon regulatory factor 9; ISGF3, interferon-stimulated gene factor 3; ISRE, interferon-stimulated response element; IFN, interferon; JAK, Janus kinase; miRNA, microRNA; RT, radiation therapy; SOCS, suppressor of cytokine signaling; STAT1, signal transducer and activation of transcription 1.

Automatic matches of the figure's words to Homo sapiens gene names (unchecked): IFNG, JAK1, TYK2, JAK2, STAT1, STAT2, IRF9, MIR363, IFIT5, IFI44, IFIT1, IRF1, MX1, ALDH2, PLSCR1, CXCL10, DDX60, IFIT2, IFITM1, ALDOA, USP18, JUN, CXCL9, OAS1, FOS, MX2, ENO1, ENO3, ENO2, EN1, EN2, IFIT3, IFI27
